MNXR116915: argoclavine monooxygenase

Reaction: agroclavine + O2 + NADPH = Elymoclavine + NADP(+) + H2O
Mass and charge balanced.
Compounds:
- agroclavine (MNXM40469; chebi:65042), C16H19N2, charge 1, SMILES CC1=C[C@@H]2C3=C4C(=CNC4=CC=C3)C[C@H]2[NH+](C)C1
- O2 (MNXM735438; chebi:15379), O2, charge 0, SMILES O=O
- NADPH (MNXM738702; chebi:57783), C21H26N7O17P3, charge -4, SMILES NC(=O)C1=CN([C@@H]2O[C@H](COP(=O)([O-])OP(=O)([O-])OC[C@H]3O[C@@H](N4C=NC5=C4N=CN=C5N)[C@H](OP(=O)([O-])[O-])[C@@H]3O)[C@@H](O)[C@H]2O)C=CC1
- Elymoclavine (MNXM5735; chebi:4777), C16H18N2O, charge 0, SMILES CN1CC(CO)=C[C@@H]2C3=CC=CC4=C3C(=CN4)C[C@H]21
- NADP(+) (MNXM5; chebi:58349), C21H25N7O17P3, charge -3, SMILES NC(=O)C1=CC=C[N+]([C@@H]2O[C@H](COP(=O)([O-])OP(=O)([O-])OC[C@H]3O[C@@H](N4C=NC5=C4N=CN=C5N)[C@H](OP(=O)([O-])[O-])[C@@H]3O)[C@@H](O)[C@H]2O)=C1
- H2O (WATER; mnx:WATER), H2O, charge 0, SMILES [H]O[H]
EC numbers: 1.14.13; 1.14.13.-

The same reaction in each source database:
- KEGG R12827: Agroclavine + NADPH + H+ + Oxygen <=> Elymoclavine + NADP+ + H2O
- MetaCyc RXN-11411 (argoclavine monooxygenase): agroclavine + dioxygen + NADPH + H+ => elymoclavine + NADP+ + H2O
- ModelSEED rxn43183 (argoclavine monooxygenase): NADPH + O2 + H+ + Agroclavine = H2O + NADP + Elymoclavine
